Regulon: NtrC regulon
Species: Shewanella woodyi ATCC 51908
Database: RegPrecise 3
Biological process: Nitrogen assimilation
Effector: Phosphorylated NtrB, signal histidine kinase
Regulator family: Fis
Regulator locus tag: Swoo_4651
Regulog: NtrC - Shewanellaceae
Regulator type: Transcription factor
Regulation mode: activator
Size: 7 genes in 4 operons
Method: comparative genomics reconstruction; positions are relative to the first gene's start codon

Regulated operons:
Operon ntrB-ntrC
  Sites: TGCACTAGTTTGGTGCA at -51 (score 5.6); TGCACCATAATGGTGCA at -38 (score 6.2)
  ntrB (Swoo_4650): nitrogen regulation protein
  ntrC (Swoo_4651): nitrogen regulation protein NR(I)
Operon glnB-amtB
  Sites: TGCGCTAATTCCGTGCA at -173 (score 4.6); CGCACCTTAATGGTGCG at -143 (score 5.4)
  glnB (Swoo_0979): nitrogen regulatory protein P-II 1
  amtB (Swoo_0980): ammonium transporter
Operon glnK2-amtB2
  Site: TGCACCATGGTGATGCA at -140 (score 5.2)
  glnK2 (Swoo_1181): nitrogen regulatory protein P-II
  amtB2 (Swoo_1182): ammonium transporter
Operon glnA
  Sites: CGCACCAGGATGGTGAG at -216 (score 4.7); CGCACCATTATCGGGCA at -199 (score 5); CGCACCAAACTAGTGCA at -177 (score 5.4)
  glnA (Swoo_4643): glutamine synthetase, type I
